salvage pathways of pyrimidine ribonucleotides

Organism: Homo sapiens
Source: HumanCyc (Pathway Commons 12) PWY0-163

Steps in order:

Step 1: cytidine + H2O → ammonia + uridine
Equation: cytidine + H2O => ammonia + uridine
Takes place in: cytosol
Catalyst: Activation-induced cytidine deaminase (AICDA) | Cytidine deaminase (CDA) (EC 3.5.4.5)
Leads to: step 2, step 3

Step 2: uridine + phosphate → alpha-D-ribose-1-phosphate + uracil
Equation: uridine + phosphate => uracil + alpha-D-ribose-1-phosphate
Takes place in: cytosol
Catalyst: Uridine phosphorylase 2 (UPP2) | Uridine phosphorylase 1 (UPP1) (EC 2.4.2.3)
Leads to: step 8

Step 3: uridine + GTP → uridine-5'-phosphate + GDP + H+
Equation: uridine + GTP => H+ + UMP + GDP
Takes place in: cytosol
Catalyst: UCK 1 (UCK1) | Uridine-cytidine kinase-like 1 (UCKL1) | UCK 2 (UCK2) (EC 2.7.1.48)

Step 4: cytidine + GTP → CMP + GDP + H+
Equation: cytidine + GTP => H+ + CMP + GDP
Takes place in: cytosol
Catalyst: UCK 1 (UCK1) | UCK 2 (UCK2) (EC 2.7.1.-)
Leads to: step 5

Step 5: ATP + CMP → ADP + CDP
Equation: ATP + CMP => CDP + ADP
Takes place in: cytosol
EC 2.7.4.25
Leads to: step 6

Step 6: CDP + ATP ↔ CTP + ADP
Equation: CDP + ATP <=> CTP + ADP
Takes place in: cytosol
Catalyst: Nucleoside diphosphate kinase homolog 5 (NME5) | NDK (NME4) [mitochondrion] | NDK 3 (NME3) | NDK 6 (NME6) | nucleoside diphosphate kinase | NDK 7 (NME7) | NDK B (NME2) | NDK (NME2P1) (EC 2.7.4.6)
Where:
  nucleoside diphosphate kinase = complex of 3 NDK A (NME1), 3 NDK B (NME2)
PMID: 9924799

Step 7: cytosine + H2O → ammonia + uracil
Equation: H2O + cytosine => ammonia + uracil
Takes place in: cytosol
EC 3.5.4.1
Leads to: step 8

Step 8: 5-phospho-alpha-D-ribose 1-diphosphate + uracil → uridine-5'-phosphate + diphosphate
Equation: uracil + 5-phospho-alpha-D-ribose 1-diphosphate => diphosphate + UMP
Takes place in: cytosol
Catalyst: ambiguous (UPRT) | Uridine-cytidine kinase-like 1 (UCKL1) (EC 2.4.2.9)

Genes (16): AICDA, CDA, NME1, NME2, NME2P1, NME3, NME4, NME5, NME6, NME7, UCK1, UCK2, UCKL1, UPP1, UPP2, UPRT